Pathway figure: Sortilin, a novel APOE receptor implicated in Alzheimer disease
Paper: Sortilin, a novel APOE receptor implicated in Alzheimer disease. Anne-Sophie Carlo. Prion. 2013 Sep 1;7(5):378-382. PMC4134342, F2
Automatic matches of the figure's words to Homo sapiens gene names (unchecked): APOE, LDLR, LRP1
Automatic matches of the figure's words to Mus musculus gene names (unchecked): Apoe, Ldlr, Lrp1

Caption: Figure 2. Schematic representation cellular APOE uptake pathways. (A) LDLR and LRP1 are classical endocytic receptors. Aβ/APOE complexes associate either with LDLR or LRP1 at the plasma membrane (step 1). Note that Aβ can directly bind to LRP1 while binding to the LDLR is mediated through association of Aβ with APOE. After endocytosis, Aβ and APOE reach the endosomal compartment (step 2) and finally the lysosomes for degradation (step 4) while the receptors are recycled to the cell surface (step 3). (B) Sortilin shows a cellular trafficking pathway that is distinct from that of LRPs. Following internalization from the cell surface (step 1) sortilin moves from the endosomal compartment to the trans-Golgi network (TGN), to continue intracellular shuttling between endocytic and secretory organelles (step 2). (C) Hypothetical model how sortilin might influence APOE3 and APOE4 trafficking in neurons. After dissociation of the Aβ/APOE complexes in the endosomes (step 2), Aβ and APOE isoforms follow different intracellular routes. Aβ is degraded in the lysosomes (step 3). APOE3 recycles back to cell surface (step 4) but APOE4 is trapped within intracellular compartments, possibly in the endosomes (step 2). Sortilin is a trafficking receptor that has a higher affinity for APOE3 compared with APOE4. Sortilin might thereby release APOE4 already in the endosomal compartment whereas it could traffic APOE3 back to the secretory pathway (step 4).
